EC 3.2.1.73: licheninase (BRENDA) (part 9 of 15)
Reaction: beta-D-glucopyranosyl-(1-3)-beta-D-glucopyranosyl-(1-3)-beta-D-glucopyranosyl-(1-4)-beta-D-glucopyranosyl-(1-3)-beta-D-glucopyranose + 4 H2O = 5 beta-D-glucopyranose

Variants (continued):
- truncated mutants, which comprise 360, 286, and 215 amino acid residues instead of the 409 residues of the wild type, show complete loss of enzymatic activity; Paenibacillus sp. X4 [Baek 2017]
- 233Stop (28.4% of wild-type activity); Fibrobacter succinogenes [Huang 2012]
- A79P (decrease in thermal stability); Hordeum vulgare [Stewart 2001]
- A98W (active-site variant); Bacillus sp. (in: Bacteria) [Gaiser 2006]
- C17R/Q87T/D152G/Y307H/V330A/N344D (2.1fold increase in specific activity); Paenibacillus sp. X4 [Baek 2017]
- C17R/Q87T/D152G/Y307H/V330A/N344D (the mutant shows 200.8% activity at pH 5.5 and 50°C compared to the wild type enzyme); Paenibacillus sp. X4 [Baek 2017]
- C263S (random mutagenesis, the mutant shows an acidic shift in the pH optimum and altered substrate specificity compared to the wild-type enzyme); Paecilomyces sp. 'thermophila' [Jia 2012]
- D100A (36% relative activity compared to the wild type enzyme); Paenibacillus polymyxa [Cho 2006]
- D105K (activity is reduced to less than 1%); Paenibacillus macerans [Hahn 1995a]
- D105N (activity is reduced to less than 1%); Paenibacillus macerans [Hahn 1995a]
- D106A (34% relative activity compared to the wild type enzyme); Paenibacillus polymyxa [Cho 2006]
- D156A (almost complete loss of activity); Paenibacillus sp. [Na 2015]
- D195A (36% relative activity compared to the wild type enzyme); Paenibacillus polymyxa [Cho 2006]
- D202L (shows a 1.2fold decrease in catalytic efficiency (kcat/KM) compared to the wild-type); Fibrobacter succinogenes [Lin 2009]
- D202N (exhibits a 1.8fold increase in catalytic efficiency (kcat/KM) compared to the wild-type); Fibrobacter succinogenes [Lin 2009]
- D206M (shows a 1.1fold increase in catalytic efficiency (kcat/KM) compared to the wild-type); Fibrobacter succinogenes [Lin 2009]
- D206N (exhibits a 1.5fold increase in catalytic efficiency (kcat/KM) compared to the wild-type); Fibrobacter succinogenes [Lin 2009]
- D206R (exhibits the highest relative activity at 50°C over 10 min, shows a 1.2fold decrease in catalytic efficiency (kcat/KM) compared to the wild-type); Fibrobacter succinogenes [Lin 2009]
- D220A (32% relative activity compared to the wild type enzyme); Paenibacillus polymyxa [Cho 2006]
- D221G2 (random mutagenesis, the mutant shows unaltered properties compared to the wild-type enzyme); Paecilomyces sp. 'thermophila' [Jia 2012]
- D258A (35% relative activity compared to the wild type enzyme); Paenibacillus polymyxa [Cho 2006]
- D314A (99% relative activity compared to the wild type enzyme); Paenibacillus polymyxa [Cho 2006]
- D317A (31% relative activity compared to the wild type enzyme); Paenibacillus polymyxa [Cho 2006]
- D56G (random mutagenesis, the mutant shows an acidic shift in the pH optimum and altered substrate specificity compared to the wild-type enzyme); Paecilomyces sp. 'thermophila' [Jia 2012]
- D56G/D221G/C263S (random mutagenesis, mutant PtLic16AM2 shows an acidic shift in the pH optimum and altered substrate specificity compared to the wild-type enzyme. Mutation D221G alone does not lead to altered enzyme properties); Paecilomyces sp. 'thermophila' [Jia 2012]
- D58A (no enzymatic activity); Fibrobacter succinogenes [Chen 2001]
- D58E (dramatic decrease in kcat, substrate affinity similar to wild type); Fibrobacter succinogenes [Chen 2001]
- D58N (dramatic decrease in kcat, substrate affinity similar to wild type); Fibrobacter succinogenes [Chen 2001]
- D70V (thermostable mutant, similar katalytic efficiency as wild type); Orpinomyces joyonii [Kim 2002]
- E103D (activity is reduced to less than 1%); Paenibacillus macerans [Hahn 1995a]
- E103Q (activity is reduced to less than 1%); Paenibacillus macerans [Hahn 1995a]
- E105Q/E109Q (catalytically impaired); Bacillus sp. (in: Bacteria) [Gaiser 2006]
- E107D (activity is reduced to less than 1%); Paenibacillus macerans [Hahn 1995a]
- E107H (activity is reduced to less than 1%); Paenibacillus macerans [Hahn 1995a]
- E107Q (activity is reduced to less than 1%); Paenibacillus macerans [Hahn 1995a]
- E113A (inactive mutant. In the structure of E113A/1,3-1,4-beta-glucotriose complex, the sugar bound to the -1 subsite adopts an intermediate-like (alpha-anomeric) configuration); Paecilomyces sp. 'thermophila', Paecilomyces sp. (in: Eurotiomycetes) [Cheng 2014a]
- E11L (mutant of truncated beta-glucanase catalytic domain, residues 1-243. No discernible changes in secondary structure, more than 10fold decrease in specific activity, more than 2fold increase in KM-value, significant decrease in catalytic efficiency); Fibrobacter succinogenes [Chen 2010]
- E131Q (active-site variant); Bacillus sp. (in: Bacteria) [Gaiser 2006]
- E134A (catalyzes condensation reaction with alpha-fluorido-substrates); Bacillus licheniformis [Fairweather 2002]
- E134A (inactive mutant, analysis of substrate binding); Bacillus licheniformis [Abel 2001]
- E134A (mutant devoid of hydrolase activity but efficiently catalyzing transglycosylation); Bacillus licheniformis [Faijes 2003]
- E134A/E138A (no enzymic activity, but reaction occurs in presence of sodium azide, E138 is the general acid-base catalyst); Bacillus licheniformis [Faijes 2003]
- E149D/V370E (the mutant shows 59.9% activity at pH 5.5 and 50°C compared to the wild type enzyme); Paenibacillus sp. X4 [Baek 2017]
- E196A (39% relative activity compared to the wild type enzyme); Paenibacillus polymyxa [Cho 2006]
- E222A (no activity); Paenibacillus polymyxa [Cho 2006]
- E242A (32% relative activity compared to the wild type enzyme); Paenibacillus polymyxa [Cho 2006]
- E262A (36% relative activity compared to the wild type enzyme); Paenibacillus polymyxa [Cho 2006]
- E269S (site-directed mutagenesis, nucleophile replacement, inactive mutant); Zobellia galactanivorans [Labourel 2014]
- E323A (32% relative activity compared to the wild type enzyme); Paenibacillus polymyxa [Cho 2006]
- E46P/S43E/H205P/S40E (64% increase in specific activity, 20°C increase in optimal enzymatic temperature and a 13.8 °C rise in protein melting temperature compared to wild-type); Bacillus tequilensis [Niu 2016b]
- E47I (mutant of truncated beta-glucanase catalytic domain, residues 1-243. No discernible changes in secondary structure, more than 2fold increase in KM-value); Fibrobacter succinogenes [Chen 2010]
- E56A (no enzymatic activity); Fibrobacter succinogenes [Chen 2001]
- E56D (dramatic decrease in kcat, substrate affinity similar to wild type); Fibrobacter succinogenes [Chen 2001]
- E56Q (no enzymatic activity); Fibrobacter succinogenes [Chen 2001]
- E60A (no enzymatic activity); Fibrobacter succinogenes [Chen 2001]
- E60D (dramatic decrease in kcat, substrate affinity similar to wild type); Fibrobacter succinogenes [Chen 2001]
- E60Q (no enzymatic activity); Fibrobacter succinogenes [Chen 2001]
- E63D (active-site variant); Bacillus sp. (in: Bacteria) [Gaiser 2006]
- E63Q (active-site variant); Bacillus sp. (in: Bacteria) [Gaiser 2006]
- E85D (has 5fold lower kcat/Km ratios than the wild-type); Fibrobacter succinogenes [Tsai 2008a]
- E85I (has 5fold lower kcat/Km ratios than the wild-type); Fibrobacter succinogenes [Tsai 2008a]
- E91A (no activity); Paenibacillus polymyxa [Cho 2006]
- F205L (shows a 3.8fold decrease in catalytic efficiency (kcat/KM) compared to the wild-type); Fibrobacter succinogenes [Lin 2009]
- F40I (mutant of truncated beta-glucanase catalytic domain, residues 1-243. No discernible changes in secondary structure, more than 10fold decrease in specific activity, significant decrease in catalytic efficiency); Fibrobacter succinogenes [Chen 2010]
- F85Y (decrease in thermal stability); Hordeum vulgare [Stewart 2001]
- G201S (shows a 1.5fold decrease in catalytic efficiency (kcat/KM) compared to the wild-type); Fibrobacter succinogenes [Lin 2009]
- G207N (shows a fold decrease in catalytic efficiency (kcat/KM) compared to the wild-type); Fibrobacter succinogenes [Lin 2009]
- G44R (decrease in thermal stability); Hordeum vulgare [Stewart 2001]
- G63A (decrease in thermostability); Fibrobacter succinogenes [Chen 2001]
- H300P (increase in thermal stability); Hordeum vulgare [Stewart 2001]
- H99D (active-site variant); Bacillus sp. (in: Bacteria) [Gaiser 2006]
- K12R/F30L/N114D/N252D/T348S/N380S (the mutant shows 62.1% activity at pH 5.5 and 50°C compared to the wild type enzyme); Paenibacillus sp. X4 [Baek 2017]
- K142N/Q203L/N214D (mutant isolated by error-prone PCR, 48.6 increase in catalytic activity compared to wild-type. The optimal pH of the mutated enzyme is 5.0, which is lower than the parent enzyme, but thermal stability is almost the same); Bacillus altitudinis [Mao 2016a]
- K142N/Q203L/N214D (mutation leads to increased activity and decreased optimal pH, while the same thermostability is maintained); Bacillus altitudinis [Mao 2016b]
- K200F (is the most heat-sensitive enzyme, retains 72% of activity at 45°C for 10 min, shows a 1.2fold decrease in catalytic efficiency (kcat/KM) compared to the wild-type); Fibrobacter succinogenes [Lin 2009]
- K200M (shows a 1.1fold decrease in catalytic efficiency (kcat/KM) compared to the wild-type); Fibrobacter succinogenes [Lin 2009]
- K20S/N31C/S40E/S43E/E46P/P102C/K117S/N125C/K165S/T187C/H205P (mutant with increased catalytic activity and thermostability); Bacillus tequilensis [Niu 2017]
- K23R (decrease in thermal stability); Hordeum vulgare [Stewart 2001]
- K48A (123% of wild-type activity, thermostability and halostability are enhanced. Catalytic efficiency of mutants is enhanced as a result of the increase in substrate affinity. The half-lives of the mutant increases up to about 7fold at 60-70°C); Bacillus sp. (in: Bacteria) [Lee 2017a]
- K48A (mutation enhances catalytic efficiency, thermostability and halostability); Bacillus sp. SJ-10 [Lee 2017b]
- K48L (137% of wild-type activity, thermostability and halostability are enhanced. Catalytic efficiency of mutants is enhanced as a result of the increase in substrate affinity. The half-lives of the mutant increases up to about 7fold at 60-70°C); Bacillus sp. (in: Bacteria) [Lee 2017a]
- K48L (mutation enhances catalytic efficiency, thermostability and halostability); Bacillus sp. SJ-10 [Lee 2017b]
- K64A (mutant of truncated beta-glucanase catalytic domain, residues 1-243. No discernible changes in secondary structure); Fibrobacter succinogenes [Chen 2010]
- K64M (mutant of truncated beta-glucanase catalytic domain, residues 1-243. No discernible changes in secondary structure, more than 2fold increase in KM-value); Fibrobacter succinogenes [Chen 2010]
- L62G (mutant of truncated beta-glucanase catalytic domain, residues 1-243. No discernible changes in secondary structure); Fibrobacter succinogenes [Chen 2010]
- M27D/M39R (0.1% of wild-type activity); Fibrobacter succinogenes [Huang 2012]
- M27D/M39R (site-directed mutagenesis, almost inactive mutant); Fibrobacter succinogenes [Huang 2012]
- M27R/M39D (0.2% of wild-type activity); Fibrobacter succinogenes [Huang 2012]
- M27R/M39D (site-directed mutagenesis, almost inactive mutant); Fibrobacter succinogenes [Huang 2012]
- M298K (thermal stabiltiy similar to wild type); Hordeum vulgare [Stewart 2001]
- M39F (5-fold increase in km value); Fibrobacter succinogenes [Chen 2001]
- M39F (92.8% of wild-type activity); Fibrobacter succinogenes [Huang 2012]
- M39F (site-directed mutagenesis, 7% reduced activity compared to wild-type); Fibrobacter succinogenes [Huang 2012]
- M44V/N53H (mutant displays best ability to tolerate an acid environment and improved thermal stability); Bacillus subtilis [Pei 2015]
- M44V/N53H (mutant displays improved thermal stability); Bacillus subtilis [Pei 2015]
- N139A (mutant of truncated beta-glucanase catalytic domain, residues 1-243. No discernible changes in secondary structure, more than 2fold increase in KM-value, significant decrease in catalytic efficiency); Fibrobacter succinogenes [Chen 2010]
- N197D/M322V (1.2fold increase in specific activity); Paenibacillus sp. X4 [Baek 2017]
- N197D/M322V (the mutant shows 144.7% activity at pH 5.5 and 50°C compared to the wild type enzyme); Paenibacillus sp. X4 [Baek 2017]
- N207D (mutant displays better thermotolerance than the wild type but also reduced activity); Bacillus licheniformis [Gargallo 2006]
- N208G (shows a fold decrease in catalytic efficiency (kcat/KM) compared to the wild-type); Fibrobacter succinogenes [Lin 2009]
- N26A (active-site variant); Bacillus sp. (in: Bacteria) [Gaiser 2006]
- N290H (slight increase in thermal stability); Hordeum vulgare [Stewart 2001]
- N31C/T187C (the mutations significantly enhance the protein thermostability); Bacillus tequilensis [Niu 2016b]
- N31C/T187C/P102C/N125C (introduction of disulfide pairs N31C-T187C and P102C-N125C, 48.3% increase in half-life value at 60°C and a 4.1°C rise in melting temperature, catalytic properties are similar to wild-type with a decrease in optimal pH); Bacillus tequilensis [Niu 2016b]
- N31C/T187C/P102C/N125C (the mutant with wild type activity shows a 48.3% increase in half-life value at 60°C and a 4.1°C rise in melting temperature compared to the wild type enzyme); Bacillus tequilensis [Niu 2016b]
- N44L (mutant of truncated beta-glucanase catalytic domain, residues 1-243. No discernible changes in secondary structure); Fibrobacter succinogenes [Chen 2010]
- N44Q (mutant of truncated beta-glucanase catalytic domain, residues 1-243. No discernible changes in secondary structure, more than 2fold increase in KM-value); Fibrobacter succinogenes [Chen 2010]
- N4S (the mutant shows 75.3% activity at pH 5.5 and 50°C compared to the wild type enzyme); Paenibacillus sp. X4 [Baek 2017]
- N72A (has 11fold lower kcat/Km ratios than the wild-type); Fibrobacter succinogenes [Tsai 2008a]
- N72Q (has 17fold lower kcat/Km ratios than the wild-type); Fibrobacter succinogenes [Tsai 2008a]
- P102C/N125C (the mutations significantly enhance the protein thermostability); Bacillus tequilensis [Niu 2016b]
- Q70A (has 299fold lower kcat/Km ratios than the wild-type); Fibrobacter succinogenes [Tsai 2008a]
- Q70D (has 62fold lower kcat/Km ratios than the wild-type); Fibrobacter succinogenes [Tsai 2008a]
- Q70E (has 106fold lower kcat/Km ratios than the wild-type); Fibrobacter succinogenes [Tsai 2008a]
- Q70I (has 499fold lower kcat/Km ratios than the wild-type); Fibrobacter succinogenes [Tsai 2008a]
- Q70N (has 63fold lower kcat/Km ratios than the wild-type); Fibrobacter succinogenes [Tsai 2008a]
- Q70R (has 35fold lower kcat/Km ratios than the wild-type); Fibrobacter succinogenes [Tsai 2008a]
- Q81I (has 2fold lower kcat/Km ratios than the wild-type); Fibrobacter succinogenes [Tsai 2008a]
- Q81N (has 2.5fold lower kcat/Km ratios than the wild-type); Fibrobacter succinogenes [Tsai 2008a]
- Q95A (almost complete loss of activity); Paenibacillus sp. [Na 2015]
- R137M (mutant of truncated beta-glucanase catalytic domain, residues 1-243. No discernible changes in secondary structure, more than 10fold decrease in specific activity, more than 2fold increase in KM-value, significant decrease in catalytic efficiency); Fibrobacter succinogenes [Chen 2010]
- R137Q (mutant of truncated beta-glucanase catalytic domain, residues 1-243. No discernible changes in secondary structure, more than 10fold decrease in specific activity, more than 2fold increase in KM-value, significant decrease in catalytic efficiency); Fibrobacter succinogenes [Chen 2010]
- R209M (shows a 1.1fold increase, in catalytic efficiency (kcat/KM) compared to the wild-type); Fibrobacter succinogenes [Lin 2009]
- R65A (active-site variant); Bacillus sp. (in: Bacteria) [Gaiser 2006]
- S11R/T210S (the mutant shows 231.3% activity at pH 5.5 and 50°C compared to the wild type enzyme); Paenibacillus sp. X4 [Baek 2017]
- S71F (loss of activity); Fibrobacter succinogenes [Huang 2012]
- S71F (site-directed mutagenesis, inactive mutant); Fibrobacter succinogenes [Huang 2012]
- S84D (80.9% of wild-type activity); Fibrobacter succinogenes [Huang 2012]
- S84D (site-directed mutagenesis, 19% reduced activity compared to wild-type); Fibrobacter succinogenes [Huang 2012]
- S90A (active-site variant); Bacillus sp. (in: Bacteria) [Gaiser 2006]
- T113S (mutant displays improved thermal stability); Bacillus subtilis [Pei 2015]
- T204F (shows a 2.2fold decrease in catalytic efficiency (kcat/KM) compared to the wild-type); Fibrobacter succinogenes [Lin 2009]
- V18Y (104% of wild-type activity. Increase in thermostability by 2 degrees); Fibrobacter succinogenes [Huang 2012]
- V18Y (site-directed mutagenesis, 4% reduced activity compared to wild-type); Fibrobacter succinogenes [Huang 2012]
- V18Y/W203Y (134.3% of wild-type activity); Fibrobacter succinogenes [Huang 2012]
- V18Y/W203Y (site-directed mutagenesis, 34% increased activity compared to wild-type); Fibrobacter succinogenes [Huang 2012]
- V61F (20.9% of wild-type activity); Fibrobacter succinogenes [Huang 2012]
- V61F (site-directed mutagenesis, 79% reduced activity compared to wild-type); Fibrobacter succinogenes [Huang 2012]
- W101F (activity is reduced to less than 1%); Paenibacillus macerans [Hahn 1995a]
- W101Y (activity is reduced to less than 1%); Paenibacillus macerans [Hahn 1995a]
- W105F (significant decrease in thermostability); Fibrobacter succinogenes [Cheng 2002]
- W105H (significant decrease in thermostability); Fibrobacter succinogenes [Cheng 2002]
- W108A (site-directed mutagenesis, the mutant shows reduced activity compared to the wild-type enzyme); Paecilomyces sp. 'thermophila', Paecilomyces sp. (in: Eurotiomycetes) [Cheng 2014a]
- W108F (site-directed mutagenesis, the mutant shows reduced activity compared to the wild-type enzyme); Paecilomyces sp. 'thermophila', Paecilomyces sp. (in: Eurotiomycetes) [Cheng 2014a]
- W108Y (site-directed mutagenesis, the mutant shows reduced activity compared to the wild-type enzyme); Paecilomyces sp. 'thermophila', Paecilomyces sp. (in: Eurotiomycetes) [Cheng 2014a]
- W141F (5-7-fold increase in KM-value for lichenan compared to wild type, decrease in kcat-value, no significant change in thermal stability); Fibrobacter succinogenes [Cheng 2002]
- W141H (5-7-fold increase in KM-value for lichenan compared to wild type, decrease in kcat-value, no significant change in thermal stability); Fibrobacter succinogenes [Cheng 2002]
- W148F (decrease in kcat-value, no significant change in thermal stability); Fibrobacter succinogenes [Cheng 2002]
- W165F (after incubation at pH 3.0, 1 h, 3-7-fold higher activity than wild type); Fibrobacter succinogenes [Cheng 2002]
- W165H (significant decrease in thermostability); Fibrobacter succinogenes [Cheng 2002]
- W184Y (active-site variant); Bacillus sp. (in: Bacteria) [Gaiser 2006]
- W186F (increase in kcat-value, no significant change in thermal stability); Fibrobacter succinogenes [Cheng 2002]
- W192A (active-site variant); Bacillus sp. (in: Bacteria) [Gaiser 2006]
- W198F (significant decrease in thermostability); Fibrobacter succinogenes [Cheng 2002]
- W203F (87.6% of wild-type activity); Fibrobacter succinogenes [Huang 2012]
- W203F (exhibits a 2.4fold increase in catalytic efficiency (kcat/KM) compared to the wild-type); Fibrobacter succinogenes [Lin 2009]
- W203F (increase in kcat-value, no significant change in thermal stability); Fibrobacter succinogenes [Cheng 2002]
- W203F (mutant of truncated beta-glucanase catalytic domain, residues 1-243. mutant has increased hydrolytic activity. Residue W203 is stacked with the glucose product of cellotriose. Two extra calcium ions and a Tris molecule bind to the mutant structure. A Tris molecule, bound to the catalytic residues of E56 and E60, is found at the position normally taken by substrate binding at the -1 subsite. A second Ca2+ ion is found near the residues F152 and E154 on the protein's surface, and a third one near the active site residue D202); Fibrobacter succinogenes [Tsai 2011]
- W203F (site-directed mutagenesis, 13% reduced activity compared to wild-type); Fibrobacter succinogenes [Huang 2012]
- W203F (site-directed mutagenesis, truncated and mutated 1,31,4-beta-D-glucanase, no activity with laminarin); Fibrobacter succinogenes [Liu 2012]
- W203R (5-7-fold increase in KM-value for lichenan compared to wild type, decrease in kcat-value, after incubation at pH 3.0, 1 h, 3-7-fold higher activity than wild type, no significant change in thermal stability); Fibrobacter succinogenes [Cheng 2002]
- W203R (exhibits a 207fold decrease in catalytic efficiency (kcat/KM) compared to the wild-type); Fibrobacter succinogenes [Lin 2009]
- W203Y (130.2% of wild-type activity); Fibrobacter succinogenes [Huang 2012]
- W203Y (site-directed mutagenesis, 30% increased activity compared to wild-type); Fibrobacter succinogenes [Huang 2012]
- W253A (site-directed mutagenesis, the mutant shows reduced activity compared to the wild-type enzyme); Paecilomyces sp. 'thermophila', Paecilomyces sp. (in: Eurotiomycetes) [Cheng 2014a]
- W253F (site-directed mutagenesis, the mutant shows reduced activity compared to the wild-type enzyme); Paecilomyces sp. 'thermophila', Paecilomyces sp. (in: Eurotiomycetes) [Cheng 2014a]
- W253Y (site-directed mutagenesis, the mutant shows reduced activity compared to the wild-type enzyme); Paecilomyces sp. 'thermophila', Paecilomyces sp. (in: Eurotiomycetes) [Cheng 2014a]
- W54F (decrease in kcat-value, no significant change in thermal stability); Fibrobacter succinogenes [Cheng 2002]
- W54Y (decrease in kcat-value, no significant change in thermal stability); Fibrobacter succinogenes [Cheng 2002]
- Y123A (active-site variant); Bacillus sp. (in: Bacteria) [Gaiser 2006]
- Y123F (active-site variant); Bacillus sp. (in: Bacteria) [Gaiser 2006]
- Y24A (active-site variant); Bacillus sp. (in: Bacteria) [Gaiser 2006]
- Y24F (active-site variant); Bacillus sp. (in: Bacteria) [Gaiser 2006]
- Y24W (active-site variant); Bacillus sp. (in: Bacteria) [Gaiser 2006]
- Y389F/ K395R (the mutant shows 81% activity at pH 5.5 and 50°C compared to the wild type enzyme); Paenibacillus sp. X4 [Baek 2017]
- Y42L (mutant of truncated beta-glucanase catalytic domain, residues 1-243. No discernible changes in secondary structure, more than 10fold decrease in specific activity); Fibrobacter succinogenes [Chen 2010]

Subunits:
- domain organization, lack of a carbohydrate binding module; uncultured bacterium [Schroeder 2018]
- four protein bands of approximately 40, 32, 25 and 18 kDa are resolved from pJ2; Bacillus subtilis [Apiraksakorn 2008]
- molecular structure modeling and analysis; Paecilomyces sp. 'thermophila' [Jia 2012]
- peptide mapping; Thermoascus aurantiacus [Yan 2018]
- peptide mapping of native enzyme; Rhizomucor miehei [Tang 2012]
- the Thr-Pro box has a positive effect while the dockerin domain has a negative impact on the properties of LicMB. The N-terminal residues 10-25 and C-terminal residues 1-9 of LicMB-CD are necessary to retain high thermostability, while the N-terminal residues 1-7 and C-terminal residues 1-3 are not necessary to maintain enzymatic activity; Acetivibrio thermocellus [Niu 2010]
- the enzyme has an endo-1,3-1,4-beta-glucanase domain; uncultured Paecilomyces [Ali 2019]
- x * 20000; Penicillium sp. 'occitanis' [Chaari 2019]
- x * 20000, SDS-PAGE; Penicillium sp. 'occitanis' [Chaari 2014]
- x * 239000, about, sequence calculation, x * 25000, recombinant His-tagged enzyme, SDS-PAGE; Paenibacillus sp. [Cheng 2014b]
- x * 24000, SDS-PAGE; Bacillus subtilis [McCleary 1988]
- x * 24000, recombinant enzyme, SDS-PAGE; Bacillus subtilis [Masilamani 2013]
- x * 25000, SDS-PAGE, x * 24400, calculated; Bacillus licheniformis [Gao 2016]
- x * 26000; Orpinomyces sp. PC-2 [Chaari 2019]
- x * 26000, SDS-PAGE; Bacillus sp. (in: Bacteria), Bacillus velezensis [Borriss 1981a, Niu 2016a]
- x * 26800, about, sequence calculation; Bacillus sp. (in: Bacteria) [Kim 2013]
- x * 26900, about, sequence calculation, x * 24000, recombinant enzyme, SDS-PAGE; Bacillus tequilensis [Wang 2014]
- x * 27000, SDS-PAGE, recombinant protein; Bacillus altitudinis [Mao 2016b]
- x * 27000, recombinant enzyme, SDS-PAGE; Orpinomyces sp. [Chen 1997]
- x * 27470, sequence calculation. x * 45000, recombinant tagged enzyme, SDS-PAGE; Bacillus altitudinis [Mao 2013]
- x * 27500, enzyme inactivated by epoxyalkyl beta-D-oligoglucosides; Bacillus subtilis [Hoj 1989]
- x * 27929, calculation from nucleotide sequence; Orpinomyces sp. [Chen 1997]
- x * 28000, about, recombinant catalytic domain, SDS-PAGE; Acetivibrio thermocellus [Zhang 2014]
- x * 28000, recombinant enzyme, SDS-PAGE, x * 96000, recombinant CotA-BglS chimeric mutant enzyme, SDS-PAGE; Bacillus subtilis [Furtado 2013]
- x * 29000, SDS-PAGE; Brevibacillus brevis [Louw 1993]
- x * 30000, SDS-PAGE; Hordeum vulgare, Triticum aestivum [Yamashita 1985, Lai 1993]
- x * 32000; Aspergillus niger [Chaari 2019]
- x * 32085, calculation from nucleotide sequence; Hordeum vulgare [Jensen 1996]
- x * 33300, recombinant His-tagged enzyme, SDS-PAGE; uncultured Paecilomyces [Ali 2019]

References:
[Hoj 1989] Hoj, P.B.; Rodriguez, E.B.; Stick, R.V.; Stone, B.A. Differences in active site structure in a family of beta-glucan endohydrolases deduced from the kinetics of inactivation by epoxyalkyl beta-oligoglucosides (1989), J. Biol. Chem., 264, 4939-4947.
[McCleary 1988] McCleary, B.V. Lichenase from Bacillus subtilis (1988), Methods Enzymol., 160, 572-575.
[Yamashita 1985] Yamashita, H.; Hayase, F.; Kato, H. beta-Glucanases in malt that form insoluble material (1985), Agric. Biol. Chem., 49, 1313-1320.
[Borriss 1981a] Borriss, R. Purification and characterization of an extracellular beta-glucanase from Bacillus IMET B 376 (1981), Z. Allg. Mikrobiol., 21, 7-17.
[Chen 1997] Chen, H.; Li, X.L.; Ljungdahl, L.G. Sequencing of a 1,3-1,4-beta-D-glucanase (lichenase) from the anaerobic fungus Orpinomyces strain PC-2: properties of the enzyme expressed in Escherichia coli and evidence that the gene has a bacterial origin (1997), J. Bacteriol., 179, 6028-6034.
[Hahn 1995a] Hahn, M.; Olsen, O.; Politz, O.; Borriss, R.; Heinemann, U. Crystal structure and site-directed mutagenesis of Bacillus macerans endo-1,3-1,4-beta-glucanase (1995), J. Biol. Chem., 270, 3081-3088.
[Jensen 1996] Jensen, L.G.; Olsen, O.; Kops, O.; Wolf, N.; Thomsen, K.K.; von Wettstein, D. Transgenic barley expressing a protein-engineered, thermostable (1,3-1,4)-beta-glucanase during germination (1996), Proc. Natl. Acad. Sci. USA, 93, 3487-3491.
[Lai 1993] Lai, D.M.L.; Hoj, P.B.; Fincher, G.B. Purification and characterization of (1->3,1->4)-beta-glucan endohydrolases from germinated wheat (Triticum aestivum) (1993), Plant Mol. Biol., 22, 847-859.
[Louw 1993] Louw, M.E.; Reid, S.J. Characterization, cloning and sequencing of a thermostable endo-(1,3-1,4)beta-glucanase-encoding gene from an alkalophilic Bacillus brevis (1993), Appl. Microbiol. Biotechnol., 38, 507-513.
[Abel 2001] Abel, M.; Planas, A.; Christensen, U. Presteady-state kinetics of Bacillus 1,3-1,4-beta-glucanase: binding and hydrolysis of a 4-methylumbelliferyl trisaccharide substrate (2001), Biochem. J., 357, 195-202.
[Cheng 2002] Cheng, H.L.; Tsai, L.C.; Lin, S.S.; Yuan, H.S.; Yang, N.S.; Lee, S.H.; Shyur, L.F. Mutagenesis of Trp(54) and Trp(203) residues on Fibrobacter succinogenes 1,3-1,4-beta-D-glucanase significantly affects catalytic activities of the enzyme (2002), Biochemistry, 41, 8759-8766.
[Faijes 2003] Faijes, M.; Perez, X.; Perez, O.; Planas, A. Glycosynthase activity of Bacillus licheniformis 1,3-1,4-beta-glucanase mutants: specificity, kinetics, and mechanism (2003), Biochemistry, 42, 13304-13318.
[Kim 2002] Kim, S.A.; Cheng, K.J.; Liu, J.H. A variant of Orpinomyces joyonii 1,3-1,4-beta-glucanase with increased thermal stability obtained by random mutagenesis and screening (2002), Biosci. Biotechnol. Biochem., 66, 171-174.
[Fairweather 2002] Fairweather, J.K.; Faijes, M.; Driguez, H.; Planas, A. Specificity studies of Bacillus 1,3-1,4-beta-glucanases and application to glycosynthase-catalyzed transglycosylation (2002), Chembiochem, 3, 866-873.
[Chen 2001] Chen, J.L.; Tsai, L.C.; Wen, T.N.; Tang, J.B.; Yuan, H.S.; Shyur, L.F. Directed mutagenesis of specific active site residues on Fibrobacter succinogenes 1,3-1,4-beta-D-glucanase significantly affects catalysis and enzyme structural stability (2001), J. Biol. Chem., 276, 17895-17901.
[Stewart 2001] Stewart, R.J.; Varghese, J.N.; Garrett, T.P.J.; Hoj, P.B.; Fincher, G.B. Mutant barley (1-3,1-4)-beta-glucan endohydrolases with enhanced thermostability (2001), Protein Eng., 14, 245-253.
[Gaiser 2006] Gaiser, O.J.; Piotukh, K.; Ponnuswamy, M.N.; Planas, A.; Borriss, R.; Heinemann, U. Structural basis for the substrate specificity of a Bacillus 1,3-1,4-beta-glucanase (2006), J. Mol. Biol., 357, 1211-1225.
[Cho 2006] Cho, K.M.; Hong, S.Y.; Lee, S.M.; Kim, Y.H.; Kahng, G.G.; Kim, H.; Yun, H.D. A cel44C-man26A gene of endophytic Paenibacillus polymyxa GS01 has multi-glycosyl hydrolases in two catalytic domains (2006), Appl. Microbiol. Biotechnol., 73, 618-630.
[Gargallo 2006] Gargallo, R.; Cedano, J.; Mozo-Villarias, A.; Querol, E.; Oliva, B. Study of the influence of temperature on the dynamics of the catalytic cleft in 1,3-1,4-beta-glucanase by molecular dynamics simulations (2006), J. Mol. Model., 12, 835-845.
[Tsai 2008a] Tsai, L.C.; Huang, H.C.; Hsiao, C.H.; Chiang, Y.N.; Shyur, L.F.; Lin, Y.S.; Lee, S.H. Mutational and structural studies of the active-site residues in truncated Fibrobacter succinogenes1,3-1,4-beta-D-glucanase (2008), Acta Crystallogr. Sect. D, 64, 1259-1266.
[Apiraksakorn 2008] Apiraksakorn, J.; Nitisinprasert, S.; Levin, R.E. Grass degrading beta-1,3-1,4-D-glucanases from Bacillus subtilis GN156: purification and characterization of glucanase J1 and pJ2 possessing extremely acidic pI (2008), Appl. Biochem. Biotechnol., 149, 53-66.
[Lin 2009] Lin, Y.S.; Tsai, L.C.; Lee, S.H.; Yuan, H.S.; Shyur, L.F. Structural and catalytic roles of residues located in beta13 strand and the following beta - turn loop in Fibrobacter succinogenes 1,3-1,4-beta-D-glucanase (2009), Biochim. Biophys. Acta, 1790, 231-239.
[Niu 2010] Niu, D.; Zhou, X.X.; Yuan, T.Y.; Lin, Z.W.; Ruan, H.; Li, W.F. Effect of the C-terminal domains and terminal residues of catalytic domain on enzymatic activity and thermostability of lichenase from Clostridium thermocellum (2010), Biotechnol. Lett., 32, 963-967.
[Huang 2012] Huang, J.W.; Cheng, Y.S.; Ko, T.P.; Lin, C.Y.; Lai, H.L.; Chen, C.C.; Ma, Y.; Zheng, Y.; Huang, C.H.; Zou, P.; Liu, J.R.; Guo, R.T. Rational design to improve thermostability and specific activity of the truncated Fibrobacter succinogenes 1,3-1,4-beta-D-glucanase (2012), Appl. Microbiol. Biotechnol., 94, 111-121.
[Tsai 2011] Tsai, L.C.; Hsiao, C.H.; Liu, W.Y.; Yin, L.M.; Shyur, L.F. Structural basis for the inhibition of 1,3-1,4-beta-D-glucanase by noncompetitive calcium ion and competitive Tris inhibitors (2011), Biochem. Biophys. Res. Commun., 407, 593-598.
[Chen 2010] Chen, J.; Tsai, L.; Huang, H.; Shyur, L. Structural and catalytic roles of amino acid residues located at substrate-binding pocket in Fibrobacter succinogenes 1,3-1,4-beta-D-glucanase (2010), Proteins Struct. Funct. Bioinform., 78, 2820-2830.
[Zhang 2014] Zhang, L.; Zhao, P.; Chen, C.C.; Huang, C.H.; Ko, T.P.; Zheng, Y.; Guo, R.T. Preliminary X-ray diffraction analysis of a thermophilic beta-1,3-1,4-glucanase from Clostridium thermocellum (2014), Acta Crystallogr. Sect. F, 70, 946-948.
[Mao 2013] Mao, S.; Lu, Z.; Zhang, C.; Lu, F.; Bie, X. Purification, characterization, and heterologous expression of a thermostable beta-1,3-1,4-glucanase from Bacillus altitudinis YC-9 (2013), Appl. Biochem. Biotechnol., 169, 960-975.
[Wang 2014] Wang, J.; Niu, C.; Liu, X.; Chen, X.; Li, Q. Characterization of a new 1,3-1,4-beta-glucanase gene from Bacillus tequilensis CGX5-1 (2014), Appl. Biochem. Biotechnol., 173, 826-837.
[Cheng 2014a] Cheng, Y.S.; Huang, C.H.; Chen, C.C.; Huang, T.Y.; Ko, T.P.; Huang, J.W.; Wu, T.H.; Liu, J.R.; Guo, R.T. Structural and mutagenetic analyses of a 1,3-1,4-beta-glucanase from Paecilomyces thermophila (2014), Biochim. Biophys. Acta, 1844, 366-373.
[Masilamani 2013] Masilamani, R.; Sharma, O.P.; Muthuvel, S.K.; Natarajan, S. Cloning, expression of beta-1,3-1,4 glucanase from Bacillus subtilis SU40 and the effect of calcium ion on the stability of recombinant enzyme: in vitro and in silico analysis (2013), Bioinformation, 9, 958-962.
[Kim 2013] Kim, Y.R.; Kim, E.Y.; Lee, J.M.; Kim, J.K.; Kong, I.S. Characterisation of a novel Bacillus sp. SJ-10 beta-1,3-1,4-glucanase isolated from jeotgal, a traditional Korean fermented fish (2013), Bioprocess Biosyst. Eng., 36, 721-727.
[Cheng 2014b] Cheng, R.; Xu, L.; Wang, S.; Wang, Y.; Zhang, J. Recombinant expression and characterization of an acid-, alkali- and salt-tolerant beta-1,3-1,4-glucanase from Paenibacillus sp. S09 (2014), Biotechnol. Lett., 36, 797-803.
[Na 2015] Na, H.B.; Jung, W.K.; Jeong, Y.S.; Kim, H.J.; Kim, S.K.; Kim, J.; Yun, H.D.; Lee, J.K.; Kim, H. Characterization of a GH family 8 beta-1,3-1,4-glucanase with distinctive broad substrate specificity from Paenibacillus sp. X4 (2015), Biotechnol. Lett., 37, 643-655.
[Tang 2012] Tang, Y.; Yang, S.; Yan, Q.; Zhou, P.; Cui, J.; Jiang, Z. Purification and characterization of a novel beta-1,3-1,4-glucanase (lichenase) from thermophilic Rhizomucor miehei with high specific activity and its gene sequence (2012), J. Agric. Food Chem., 60, 2354-2361.
[Labourel 2014] Labourel, A.; Jam, M.; Jeudy, A.; Hehemann, J.H.; Czjzek, M.; Michel, G. The beta-glucanase ZgLamA from Zobellia galactanivorans evolved a bent active site adapted for efficient degradation of algal laminarin (2014), J. Biol. Chem., 289, 2027-2042.
[Jia 2012] Jia, H.; Li, Y.; Liu, Y.; Yan, Q.; Yang, S.; Jiang, Z. Engineering a thermostable beta-1,3-1,4-glucanase from Paecilomyces thermophila to improve catalytic efficiency at acidic pH (2012), J. Biotechnol., 159, 50-55.
[Chaari 2014] Chaari, F.; Belghith-Fendri, L.; Blibech, M.; Driss, D.; Ellouzi, S.; Sameh, M.; Ellouz-Chaabouni, S. Biochemical characterization of a lichenase from Penicillium occitanis Pol6 and its potential application in the brewing industry (2014), Process Biochem., 49, 1040-1046.
[Liu 2012] Liu, W.; Lin, Y.; Jeng, W.; Chen, J.; Wang, A.; Shyur, L. Engineering of dual-functional hybrid glucanases (2012), Protein Eng. Des. Sel., 25, 771-780.
[Furtado 2013] Furtado, G.; Ribeiro, L.; Lourenzoni, M.; Ward, R. A designed bifunctional laccase/beta-1,3-1,4-glucanase enzyme shows synergistic sugar release from milled sugarcane bagasse (2013), Protein Eng. Des. Sel., 26, 15-23.
[Lee 2017a] Lee, J.M.; Moon, S.Y.; Kim, Y.R.; Kim, K.W.; Lee, B.J.; Kong, I.S. Improvement of thermostability and halostability of beta-1,3-1,4-glucanase by substituting hydrophobic residue for Lys(48) (2017), Int. J. Biol. Macromol., 94, 594-602.
[Pei 2015] Pei, H.; Guo, X.; Yang, W.; Lv, J.; Chen, Y.; Cao, Y. Directed evolution of a beta-1,3-1,4-glucanase from Bacillus subtilis MA139 for improving thermal stability and other characteristics (2015), J. Basic Microbiol., 55, 869-878.
[Mao 2016a] Mao, S.; Gao, P.; Lu, Z.; Lu, F.; Zhang, C.; Zhao, H.; Bie, X. Engineering of a thermostable beta-1,3-1,4-glucanase from Bacillus altitudinis YC-9 to improve its catalytic efficiency (2016), J. Sci. Food Agric., 96, 109-115.
[Baek 2017] Baek, S.C.; Ho, T.H.; Lee, H.W.; Jung, W.K.; Gang, H.S.; Kang, L.W.; Kim, H. Improvement of enzyme activity of beta-1,3-1,4-glucanase from Paenibacillus sp. X4 by error-prone PCR and structural insights of mutated residues (2017), Appl. Microbiol. Biotechnol., 101, 4073-4083 .
[Gao 2016] Gao, Z. Purification and characterization of a novel lichenase from Bacillus licheniformis GZ-2 (2016), Biotechnol. Appl. Biochem., 63, 249-256 .
[Niu 2017] Niu, C.; Zhu, L.; Hill, A.; Alex Speers, R.; Li, Q. Construction of a highly thermostable 1,3-1,4-beta-glucanase by combinational mutagenesis and its potential application in the brewing industry (2017), Biotechnol. Lett., 39, 113-122 .
[Lee 2017b] Lee, J.M.; Moon, S.Y.; Kim, Y.R.; Kim, K.W.; Lee, B.J.; Kong, I.S. Improvement of thermostability and halostability of endo-1,3-1,4-glucanase by substituting hydrophobic residue for Lys (2017), Int. J. Biol. Macromol., 94, 594-602 .
[Niu 2016a] Niu, Q.; Zhang, G.; Zhang, L.; Ma, Y.; Shi, Q.; Fu, W. Purification and characterization of a thermophilic 1,3-1,4-beta-glucanase from Bacillus methylotrophicus S2 isolated from booklice (2016), J. Biosci. Bioeng., 121, 503-508 .
[Mao 2016b] Mao, S.; Gao, P.; Lu, Z.; Lu, F.; Zhang, C.; Zhao, H.; Bie, X. Engineering of a thermostable beta-1,3-1,4-glucanase from Bacillus altitudinis YC-9 to improve its catalytic efficiency (2016), J. Sci. Food Agric., 96, 109-115 .
[Niu 2016b] Niu, C.; Zhu, L.; Xu, X.; Li, Q. Rational design of disulfide bonds increases thermostability of a mesophilic 1,3-1,4-beta-glucanase from Bacillus terquilensis (2016), PLoS ONE, 11, e0154036 .
[Yan 2018] Yan, Q.; Yang, H.; Jiang, Z.; Liu, E.; Yang, S. A novel thermostable beta-1,3-1,4-glucanase from Thermoascus aurantiacus and its application in oligosaccharide production from oat bran (2018), Carbohydr. Res., 469, 31-37 .
[Ali 2019] Ali, B.; Yi, Z.; Fang, Y.; Chen, L.; He, K.; Liu, D.; Luo, H.; Zhao, D.; Zheng, J.; He, H.; Jin, Y.; Zhao, H. Characterization of a fungal thermostable endoglucanase from Chinese Nong-flavor daqu by metatranscriptomic method (2019), Int. J. Biol. Macromol., 121, 183-190 .
[Chaari 2019] Chaari, F.; Chaabouni, S.E. Fungal beta-1,3-1,4-glucanases production, proprieties and biotechnological applications (2019), J. Sci. Food. Agric., 99, 2657-2664 .
[Schroeder 2018] Schroeder, C.; Burkhardt, C.; Busch, P.; Schirrmacher, G.; Claren, J.; Antranikian, G. Characterization of a theme C glycoside hydrolase family 9 endo-beta-glucanase from a biogas reactor metagenome (2018), Protein J., 37, 454-460 .